DHX8 (DEAH (Asp-Glu-Ala-His) box polypeptide 8)
Signalling relations curated in SPIKE. Organism: Homo sapiens.

Upstream: ATM regulates (effect not stated) DHX8 by phosphorylation [Olsen 2010, PMID 20068231]
Upstream: PRKDC regulates (effect not stated) DHX8 by phosphorylation [Olsen 2010, PMID 20068231]
Upstream: ATR regulates (effect not stated) DHX8 by phosphorylation [Olsen 2010, PMID 20068231]